Automatic matches of the figure's words to Homo sapiens gene names (unchecked): BMPR2, ACVR2A, ACVR2B, JAK1, TYK2, SMAD2, SMAD3, SMAD4, SMAD1, STAT1, STAT2, IRF9, SMAD9, SMAD5, USP18, SMURF1

Caption: Activins and bone morphogenetic proteins (BMPs) bind to ligand-specific type I and type II receptors on the cell surface, upon which an intracellular signaling cascade via Suppressor of Mothers Against Decapentaplegic homolog (SMAD) 2/3 (Activin signaling) or SMAD1/5/9 (BMP signaling) proteins is induced. Dimerized SMAD2/3 or SMAD1/5/9 proteins, respectively, form a trimeric complex with SMAD4, translocate to the nucleus and bind to SMAD-binding elements (SBE) in the genome to activate transcription of Smad-responsive genes. Type I interferons (IFNs) bind to the type I IFN receptor (IFNAR1/2), inducing signaling via the signal transducer and activator of transcription (STAT) 1/2 proteins, in concert with interferon-regulatory factor 9 (IRF9), leading to the transcription of interferon-stimulated gene products (ISGs). The ubiquitin-specific peptidase 18 (USP18) is an IFNAR signaling repressor, while the SMAD-specific E3 ubiquitin protein ligase 1 (Smurf1) negatively regulates SMAD and IFNAR signaling
Paper: Novel role of bone morphogenetic protein 9 in innate host responses to HCMV infection. Markus Stempel, et al. EMBO Rep. 2024 Mar;25(3). PMC10933439, F1
Pathway figure: Canonical Activin-, BMP-, and IFN-mediated signaling pathways
